# Zur regulon

Organism: Brevibacterium linens BL2
Source: RegPrecise 3
Regulator type: Transcription factor
Regulation mode: repressor
Size: 7 genes in 5 operons
Method: comparative genomics reconstruction; positions are relative to the first gene's start codon

Regulated operons:
Operon zur
  Site: TAATGGTAACGTTTTTCATTA at -94 (score 5)
  zur (BlinB01002696): Zinc homeostasis transcriptional regulator Zur, Fur family
Operon yciC2
  Site: TATTGAGAACGAGTATTATTA at -56 (score 5.6)
  yciC2 (BlinB01002697): Putative metal chaperone, involved in Zn homeostasis, GTPase of COG0523 family
Operon znuB2
  Site: TAACAATAATGGTTATCATCA at -25 (score 5.5)
  znuB2 (BlinB01002692): Zinc ABC transporter, inner membrane permease protein ZnuB
Operon COG1520-znuA2-AAur_1965
  Site: CAATGAGAACCATTATCAATA at -31 (score 5.9)
  COG1520 (BlinB01002691): WD40/YVTN repeat-like-containing domain
  znuA2 (BlinB01002690): Zinc ABC transporter, periplasmic-binding protein ZnuA
  AAur_1965 (BlinB01002689): WD40/YVTN repeat-like-containing domain
Operon znuC2
  Site: TGATGATAACCATTATTGTTA at -25 (score 5.5)
  znuC2 (BlinB01002693): Zinc ABC transporter, ATP-binding protein ZnuC

Biological process: Zinc homeostasis
Effector: Zinc ion, (Zn2+)
Regulator family: FUR
Regulator locus tag: BlinB01002696
Regulog: Zur - Micrococcineae
